Gene cluster studied by experiment.
Organism: Bacillus cereus ATCC 10987
Genome: NC_003909.8, 5169301-5177236
Loci: BCE_RS26735-BCE_RS26760 (BCE5582-BCE5587)
Evidence: gene deletion mutant and growth assay, complementation study, clone and expression, isothermal titration calorimetry
PMID: 32236137

Genes in order:

BCE_RS26735, 1-819 (-): CAZyme, GH0 + GH166
BCE_RS26740, 1110-2333 (+)
BCE_RS26745, 2333-3253 (+)
BCE_RS26750, 3237-5069 (+)
BCE_RS26755 (pelF), 5073-6494 (+): CAZyme, GT4
BCE_RS26760 (pelG), 6482-7936 (+): transporter, TC 2.A.66.6.1

This is exopolysaccharide biosynthesis locus of Bacillus cereus ATCC 10987 (PUL0656).